SLC35B1 (solute carrier family 35, member B1)
Signalling relations curated in SPIKE. Organism: Homo sapiens.

Interacts with: TBC1D5 (IP) [PMID 16713569]